Enzyme class EC 3.5.-.-: Hydrolases > Acting on carbon-nitrogen bonds, other than peptide bonds

Members:

- EC 3.5.1.-: In linear amides
- EC 3.5.2.-: In cyclic amides
- EC 3.5.3.-: In linear amidines
- EC 3.5.4.-: In cyclic amidines
- EC 3.5.5.-: In nitriles
- EC 3.5.99.-: In other compounds
